Kinetic measurements of one enzymatic reaction
Homo sapiens: arachidonate 12-lipoxygenase (EC 1.13.11.31). Source: Kinetic investigations of the rate-limiting step in human 12- and 15-lipoxygenase (PMID 12731864).
  forward direction; tissue platelet; cofactor Fe2+; rate law Michaelis-Menten; recombinant; pH 7.5, 30 °C; kcat 17.8 ± 0.8 s^-1, kcat/Km(Arachidonate) 5.9e+07 ± 1.2e+07 M^-1 s^-1, concentration(unknown compound) 5e-09 M, concentration(Arachidonate) 1e-06 to 2.5e-05 M
  forward direction; tissue platelet; cofactor Fe2+; rate law Michaelis-Menten; recombinant; pH 7.5, 25 °C; kcat/Km(O2) 1.9e+06 ± 4e+05 M^-1 s^-1, concentration(Arachidonate) 1.5e-05 M, kcat 13.1 ± 0.4 s^-1, Km(O2) 7 ± 1.4, concentration(O2) 5e-06 to 0.0003 M, concentration(unknown compound) 1e-08 M
  forward direction; tissue platelet; cofactor Fe2+; rate law Michaelis-Menten; recombinant; pH 7.5, 10 °C; kcat 2.5 to 46 s^-1, concentration(unknown compound) 5e-09 M, concentration(Arachidonate) 1e-06 to 2.5e-05 M
Homo sapiens: arachidonate 5-lipoxygenase (EC 1.13.11.34), ALOX5 (P09917). Source: RBx 7,796: A novel inhibitor of 5-lipoxygenase (PMID 17039282).
  forward direction; tissue blood; inhibited by Zileuton
  forward direction; tissue blood; inhibited by RBx 7796
  forward direction; inhibited by Zileuton
  forward direction; inhibited by RBx 7796
  forward direction; inhibited by RBx 7796; rate law Competitive inhibition; recombinant; 37 °C; Km(Arachidonate) 7.5e-06 M, concentration(RBx 7796) 5e-06 M, concentration(Arachidonate) 5e-07 to 1.5e-05 M, concentration(unknown compound) 0.05 katal l^-1
  forward direction; rate law Michaelis-Menten; recombinant; 37 °C; concentration(unknown compound) 0.05 katal l^-1, concentration(Arachidonate) 5e-07 to 1.5e-05 M, Km(Arachidonate) 5.1e-06 M

Reaction: O2 + Arachidonate <-> H2O + Leukotriene A4 (SABIO-RK)